# Zapomeran (JAN/INN)
KEGG drug D12738
Also called: Kostaive (TN)

Efficacy
  Active immunization (SARS-CoV-2)

Targets
  SARS-CoV-2 spike glycoprotein

Pathways of the targets
  Viral genome structure (ko03230)
  Virion - Coronavirus (ko03262)
  Coronavirus disease (ko05171)

Networks
  SARS coronavirus 2 (SARS-CoV-2) (nt06171)

Class
  Antiviral
  DG03172  COVID-19 vaccine

Classification
  Therapeutic category of drugs in Japan > 6  Agents against pathologic organisms and parasites > 63  Biological preparations > 631  Vaccines > 6313  Viral vaccines
  Drug groups > Antiviral > DG03172  COVID-19 vaccine
  New drug approvals in Europe [br08329.html] > European public assessment reports (EPAR) authorised medicine
  New drug approvals in Japan [br08318.html] > Drugs with new active ingredients
  New drug approvals in the USA, Europe and Japan [br08328.html] > Approval dates by FDA, EMA and PMDA

Comment
  Zapomeran is self-replicating mRNA encoding Venezuelan equine encephalitis virus RNA replicase and full length of spike protein analog of SARS-CoV-2.
  Therapeutic category: 6313
  Product: D12738<JP>

Cross-references
  CAS: 2727965-96-8
  PubChem: 497621151
